A mathematical model

Component membrane
  values: u = 0, Cm = 1 uF per cm2, V_0 = -85 mV, V_fi = 15 mV
  d(u)/dtime = -(J_fi + J_so + J_si + J_stim)
  Vm = V_0 + u * (V_fi - V_0)
Component p
  values: u_c = 0.13
  p = {0 if u < u_c; otherwise 1}
Component q
  values: u_v = 0.04
  q = {0 if u < u_v; otherwise 1}
Component fast_inward_current
  values: g_fi_max = 4 mS per cm2
  tau_d = Cm / g_fi_max
  J_fi = (-v) * p * (1 - u) * (u - u_c) / tau_d
Component fast_inward_current_v_gate
  values: v = 1, tau_v1_minus = 1250 ms, tau_v2_minus = 19.6 ms, tau_v_plus = 3.33 ms
  tau_v_minus = q * tau_v1_minus + (1 - q) * tau_v2_minus
  d(v)/dtime = (1 - p) * (1 - v) / tau_v_minus - p * v / tau_v_plus
Component slow_outward_current
  values: tau_0 = 12.5 ms, tau_r = 33.33 ms
  J_so = u * (1 - p) / tau_0 + p / tau_r
Component slow_inward_current
  values: tau_si = 29 ms, u_csi = 0.85, k = 10
  J_si = (-w) * (1 + tanh(k * (u - u_csi))) / (2 * tau_si)
Component slow_inward_current_w_gate
  values: w = 1, tau_w_minus = 41 ms, tau_w_plus = 870 ms
  d(w)/dtime = (1 - p) * (1 - w) / tau_w_minus - p * w / tau_w_plus
Component stimulus_protocol
  values: IstimStart = 10 ms, IstimEnd = 50000 ms, IstimAmplitude = -0.2 per ms, IstimPeriod = 1000 ms, IstimPulseDuration = 1 ms
  Istim = {IstimAmplitude if time >= IstimStart and time <= IstimEnd and time - IstimStart - floor((time - IstimStart) / IstimPeriod) * IstimPeriod <= IstimPulseDuration; otherwise 0}

This is A Simplified Ventricular Myocyte Model (CellML model, repository ModelEngineering/ExplorerSB).

Publication: PMID 12779708

This CellML model runs in OpenCell and COR to reproduce the published results. This particular version of the CellML model has had a stimulus protocol added to allow it to simulate trains of action potentials. The parameter values used in this variant (BR) of the Fenton-Karma model are consistent with the original Beeler-Reuter model (see Table 1 of the 1998 model errata). Simulations of this CellML model can be run using CMISS.
ABSTRACT: Wave propagation in ventricular muscle is rendered highly anisotropic by the intramural rotation of the fiber. This rotational anisotropy is especially important because it can produce a twist of electrical vortices, which measures the rate of rotation (in degree/mm) of activation wavefronts in successive planes perpendicular to a line of phase singularity, or filament. This twist can then significantly alter the dynamics of the filament. This paper explores this dynamics via numerical simulation. After a review of the literature, we present modeling tools that include: (i) a simplified ionic model with three membrane currents that approximates well the restitution properties and spiral wave behavior of more complex ionic models of cardiac action potential (Beeler-Reuter and others), and (ii) a semi-implicit algorithm for the fast solution of monodomain cable equations with rotational anisotropy. We then discuss selected results of a simulation study of vortex dynamics in a parallelepipedal slab of ventricular muscle of varying wall thickness (S) and fiber rotation rate (theta(z)). The main finding is that rotational anisotropy generates a sufficiently large twist to destabilize a single transmural filament and cause a transition to a wave turbulent state characterized by a high density of chaotically moving filaments. This instability is manifested by the propagation of localized disturbances along the filament and has no previously known analog in isotropic excitable media. These disturbances correspond to highly twisted and distorted regions of filament, or "twistons," that create vortex rings when colliding with the natural boundaries of the ventricle. Moreover, when sufficiently twisted, these rings expand and create additional filaments by further colliding with boundaries. This instability mechanism is distinct from the commonly invoked patchy failure or wave breakup that is not observed here during the initial instability. For modified Beeler-Reuter-like kinetics with stable reentry in two dimensions, decay into turbulence occurs in the left ventricle in about one second above a critical wall thickness in the range of 4-6 mm that matches experiment. However this decay is suppressed by uniformly decreasing excitability. Specific experiments to test these results, and a method to characterize the filament density during fibrillation are discussed. Results are contrasted with other mechanisms of fibrillation and future prospects are summarized.
The original paper reference is cited below:
Vortex dynamics in three-dimensional continuous myocardium with fiber rotation: Filament instability and fibrillation, Flavio Fenton and Alain Karma, 1998, Chaos, 8, 20-47. PubMed ID: 12779708